Pregnancy Complications, Cardiovascular
Organism: Homo sapiens
Source: DisGeNet, disease

Members (4):
- FAS, IL6, PRL, TNF